2,4,6-trinitrotoluene degradation

Organisms with evidence: Arabidopsis thaliana col
Source: MetaCyc

Reaction steps:
1. 2,4,6-trinitrotoluene + a reduced unknown electron carrier => 2-methyl-1,5-dinitro-3-nitrosobenzene + H2O + an oxidized unknown electron carrier (EC 1.7.99.-; RXN-9741)
   enzyme: 2,4,6-trinitrotoluene 2-nitroreductase, gene not recorded
2. 2-methyl-1,5-dinitro-3-nitrosobenzene + a reduced unknown electron carrier => 2-hydroxylamino-4,6-dinitrotoluene + an oxidized unknown electron carrier (EC 1.7.99.-; RXN-9742)
   enzyme: 2-hydroxylamino-4,6-dinitrotoluene dehydrogenase, gene not recorded
3. 2-hydroxylamino-4,6-dinitrotoluene + a reduced unknown electron carrier + H+ => 2-amino-4,6-dinitrotoluene + H2O + an oxidized unknown electron carrier (EC 1.7.99.-; RXN-9744)
   enzyme: 2-hydroxylamino-4,6-dinitrotoluene hydroxylaminoreductase, gene not recorded
4. UDP-α-D-glucose + 2-amino-4,6-dinitrotoluene => 2-amino-4,6-dinitrotoluene glucoside + UDP + 2 H+ (EC 2.4.1.-; RXN-9745)
   enzyme: UDP-glucose:2-amino-4,6-dinitrotoluene-glucosyltransferase, gene not recorded (protein UDP glucose:dinitrotoluene glycosyltransferase)
   enzyme: UDP-glucose:2-amino-4,6-dinitrotoluene-glucosyltransferase [Arabidopsis thaliana], encoded by UGT73C1 (At2g36750), UGT74E2 (At1g05680)
   enzyme: 2-amino-4,6-dinitrotoluene UDP-glucosyl transferase, gene not recorded (protein flavonol 3-O-glucosyltransferase)
   enzyme: 2-amino-4,6-dinitrotoluene 2-N-glucosyltransferase [Arabidopsis thaliana], encoded by UGT73B2 (UGT73B2), UGT73B4 (UGT73B4), UGT73B5 (UGT73B5), UGT73C6 (UGT73C6)
5. 2,4,6-trinitrotoluene + NADPH + H+ => 4-nitroso-2,6-dinitrotoluene + H2O + NADP+ (EC 1.7.99; RXN-9746)
   enzyme: 2,4,6-trinitrotoluene nitroreductase, gene not recorded (protein 2,4,6-trinitrotoluene nitroreductase monomer); cofactors: FMN
   enzyme: 2,4,6-trinitrotoluene 4-nitroreductase [Pseudomonas putida], encoded by pnrA
6. 4-nitroso-2,6-dinitrotoluene + NADPH + H+ => 4-hydroxylamino-2,6-dinitrotoluene + NADP+ (EC 1.7.99; RXN-9747)
   enzyme: 4-nitroso-2,6-dinitrotoluene nitrosoreductase, gene not recorded (protein 2,4,6-trinitrotoluene nitroreductase monomer); cofactors: FMN
   enzyme: 4-nitroso-2,6-dinitrotoluene nitrosoreductase [Pseudomonas putida], encoded by pnrA
7. 4-hydroxylamino-2,6-dinitrotoluene + a reduced unknown electron carrier + H+ => 4-amino-2,6-dinitrotoluene + H2O + an oxidized unknown electron carrier (EC 1.7.99.-; RXN-9750)
   enzyme: 4-hydroxylamino-2,6-dinitrotoluene hydroxylaminoreductase, gene not recorded
8. UDP-α-D-glucose + 4-amino-2,6-dinitrotoluene => 4-amino-2,6-dinitrotoluene glucoside + UDP + 2 H+ (EC 2.4.1.-; RXN-9751)
   enzyme: 4-amino-2,6-dinitrotoluene UDP-glucosyl transferase, gene not recorded (protein UDP-glucose:flavonol-3-O-glycoside-7-O-glucosyltransferase)
   enzyme: UDP-glucose:4-amino-2,6-dinitrotoluene-glucosyltransferase, gene not recorded (protein UDP glucose:dinitrotoluene glycosyltransferase)
   enzyme: UDP-glucose:4-amino-2,6-dinitrotoluene-glucosyltransferase [Arabidopsis thaliana], encoded by UGT73C1 (At2g36750), UGT74E2 (At1g05680)
   enzyme: 4-amino-2,6-dinitrotoluene 4-N-glucosyltransferase [Arabidopsis thaliana], encoded by UGT73B2 (UGT73B2), UGT73B4 (UGT73B4), UGT73B5 (UGT73B5), UGT73C6 (UGT73C6)
9. UDP-α-D-glucose + 2-hydroxylamino-4,6-dinitrotoluene => 2-hydroxylamino-4,6-dinitrotoluene-O-glucoside + UDP + H+ (EC 2.4.1.-; RXN-9743)
   enzyme: UDP-glucose:2-hydroxylamino-4,6-dinitrotoluene-O-glucosyltransferase, gene not recorded (protein UDP-glucose:flavonol-3-O-glycoside-7-O-glucosyltransferase)
   enzyme: UDP-glucose:2-hydroxylamino-4,6-dinitrotoluene-O-glucosyltransferase [Arabidopsis thaliana], encoded by UGT74E2 (At1g05680), UGT73C1 (At2g36750)
   enzyme: 2-hydroxylamino-4,6-dinitrotoluene 2-O-glucosyltransferase [Arabidopsis thaliana], encoded by UGT73B4 (UGT73B4), UGT73B5 (UGT73B5), UGT73C6 (UGT73C6)
   follows step 2
10. UDP-α-D-glucose + 4-hydroxylamino-2,6-dinitrotoluene => 4-hydroxylamino-2,6-dinitrotoluene-O-glucoside + UDP + H+ (EC 2.4.1.-; RXN-9748)
   enzyme: UDP-glucose:4-hydroxylamino-2,6-dinitrotoluene O-glucosyltransferase, gene not recorded (protein UDP glucose:dinitrotoluene glycosyltransferase)
   enzyme: UDP-glucose:4-hydroxylamino-2,6-dinitrotoluene O-glucosyltransferase [Arabidopsis thaliana], encoded by UGT73C1 (At2g36750), UGT74E2 (At1g05680)
   enzyme: UDP-glucose:4-hydroxylamino-2,6-dinitrotoluene-O-glucosyltransferase, gene not recorded (protein UDP-glucose:flavonol-3-O-glycoside-7-O-glucosyltransferase)
   enzyme: 4-hydroxylamino-2,6-dinitrotoluene 4-O-glucosyltransferase [Arabidopsis thaliana], encoded by UGT73B2 (UGT73B2), UGT73B4 (UGT73B4), UGT73B5 (UGT73B5), UGT73C6 (UGT73C6)
   follows step 6
11. UDP-α-D-glucose + 4-hydroxylamino-2,6-dinitrotoluene => 4-hydroxylamino-2,6-dinitrotoluene 3C-glucoside + UDP + H2O (EC 2.4.1.-; RXN-9749)
   enzyme: UDP-glucose:4-hydroxylamino-2,6-dinitrotoluene C-glucosyltransferase [Arabidopsis thaliana], encoded by UGT73C1 (At2g36750), UGT74E2 (At1g05680)
   enzyme: UDP-glucose:4-hydroxylamino-2,6-dinitrotoluene C-glucosyltransferase, gene not recorded (protein UDP glucose:dinitrotoluene glycosyltransferase)
   enzyme: 4-hydroxylamino-2,6-dinitrotoluene UDP-glucosyl transferase, gene not recorded (protein UDP-glucose:flavonol-3-O-glycoside-7-O-glucosyltransferase)
   enzyme: 4-hydroxylamino-2,6-dinitrotoluene 3-C-glucosyltransferase [Arabidopsis thaliana], encoded by UGT73B2 (UGT73B2), UGT73B4 (UGT73B4), UGT73B5 (UGT73B5), UGT73C6 (UGT73C6)
   follows step 6
12. UDP-α-D-glucose + 2-hydroxylamino-4,6-dinitrotoluene => 2-hydroxylamino-4,6-dinitrotoluene-C3-glucoside + UDP + H+ (EC 2.4.1.-; RXN-9752)
   enzyme: UDP-glucose:2-hydroxylamino-4,6-dinitrotoluene-C-glucosyltransferase [Arabidopsis thaliana], encoded by UGT73C1 (At2g36750), UGT74E2 (At1g05680)
   enzyme: UDP-glucose:2-hydroxylamino-4,6-dinitrotoluene-C-glucosyltransferase, gene not recorded (protein UDP glucose:dinitrotoluene glycosyltransferase)
   enzyme: 2-hydroxylamino-4,6-dinitrotoluene UDP-glucosyl transferase, gene not recorded (protein flavonol 3-O-glucosyltransferase)
   enzyme: 2-hydroxylamino-4,6-dinitrotoluene 3-C-glucosyltransferase [Arabidopsis thaliana], encoded by UGT73B2 (UGT73B2), UGT73B4 (UGT73B4), UGT73B5 (UGT73B5), UGT73C6 (UGT73C6)
   follows step 2

Genes (7): UGT73C1, UGT74E2, UGT73B2, UGT73B4, UGT73B5, UGT73C6, pnrA

Identifier: PWY-6051
Synonyms: TNT degradation
Pathway class: Nitrotoluene Degradation
Expected taxonomic range: Viridiplantae
References: PMID 18702669

Summary:
2,4,6-Trinitrotoluene (TNT), a nitroaromatic explosive, is a highly persistent organic pollutant introduced into the environment from the industries involved in the manufacture, packaging, use and decommissioning of explosives. It is a primary target for remediation because of its toxicity (as a class-C carcinogen) and the global extent of environmental contamination.

Phytoremidiation is emerging as a viable alternative strategy to the current methods of TNT clean-up. With their extensive root systems, plants have a remarkable ability to extract compounds from their surroundings.Several studies have investigated the tolerance of plants to TNT and the active uptake of TNT by plant roots. a study with the aquatic plant Myriophyllum spicatum (Eurasian Watermilfoil) has shown that it can transforms TNT. Rapid disappearance of TNT from the plant culture media was followed by the appearance of aminodinitrotoluenes (ADNT), with lower levels of hydroxylaminodinitrotoluene (HADNT) and diaminonitrotoluenes (DANT). However, these products accounted for less than 20% of the transformed TNT. The unaccounted for mass of TNT and/or transformation products was not detectable in the plant culture media nor was it extractable from the plant matrix [Pavlostathis98].

A later study with Arabidopsis thaliana has demonstrated the reductive transformation of TNT to hydroxylaminodinitrotoluene (HADNT), and then aminodinitrotoluene (ADNT), followed by glucosylation [PMID 18702669].
